Relations of Homo sapiens PRODH2 in Comparative Toxicogenomics Database, through Pathway Commons
This database curates links between chemicals and genes. Its gene-to-gene pairs are inferred by rule, often only because both genes are linked to the same chemical, so the cited papers may not show a direct effect.

PRODH2 has its expression controlled by PPARA [PMID 19710929].
PRODH2 is affected by 5-fluorouracil [PMID 15352031]; Aflatoxin B2 alpha [PMID 30157460]; BKM120 [PMID 36139627]; CGP 52608 [PMID 28238834]; N-nitrosodiethylamine [PMID 21527772]; Resveratrol [PMID 23557933, 25888808]; aflatoxin B1 [PMID 19770486, 20106945, 22100608, 27153756]; benzo[a]pyrene [PMID 30157460, 32234424]; bisphenol A [PMID 30903817]; cadmium atom [PMID 35301059]; clorgyline [PMID 19691856]; clothianidin [PMID 31626844]; copper(II) sulfate [PMID 19549813]; cyclosporin A [PMID 20106945, 25562108]; paracetamol [PMID 22230336, 29067470]; phenobarbital [PMID 19084549]; pirinixic acid [PMID 19710929]; quercetin [PMID 21632981]; silicon dioxide [PMID 25895662]; sodium arsenite [PMID 29301061, 37682722]; sotorasib [PMID 36139627]; trametinib [PMID 36139627]; triclosan [PMID 30510588]; urethane [PMID 28818685].
PRODH2 is in a complex with RORA.